Glycan: iGb5-Cer V3-sulfate
KEGG glycan G05640
Also called: (Gal)3 (GalNAc)1 (Glc)1 (S)1 (Cer)1

[Properties]
  Mass: 931.8 (Cer)
  Composition: (Gal)3 (GalNAc)1 (Glc)1 (S)1 (Cer)1

[Cross-references]
  CCSD
  GlyTouCan: G97310HO
  JCGGDB: JCGG-STR027878
